Regulog: Purine - Shewanellaceae
Species: Shewanellaceae
Database: RegPrecise 3
Biological process: Purine metabolism
Effector: Adenine; Guanine
Regulator family: RF00167
Regulator type: RNA regulatory element
Genomes: Shewanella piezotolerans WP3 (1 genes); Shewanella woodyi ATCC 51908 (1 genes); Shewanella pealeana ATCC 700345 (2 genes); Shewanella sediminis HAW-EB3 (1 genes); Shewanella halifaxensis HAW-EB4 (2 genes)

Regulated gene orthologs, most conserved first:
- add (Adenosine deaminase (EC 3.5.4.4)): 5 of 5 genomes (swp_4887, Swoo_1121, Spea_3392, Ssed_3524, Shal_3477)
- pbuG (Guanine/hypoxanthine permease PbuG): 2 of 5 genomes (Spea_3662, Shal_3750)
